Caption: Hair follicle cycling. The initial developmental phase of hair follicle development terminates with catagen and the first telogen, after which repetitive cycles of anagen (the growth phase), catagen (the regression phase), and telogen (the resting phase) occur throughout the life span of the animal. In general, the hair follicle spends most of its time in anagen, but cycle duration varies according to location, gender, age, and species. The bulge is the source of stem cells for the regenerating hair follicle that is responding to signals from the dermal or follicular papilla (FP). ORS: outer root sheath, IRS: inner root sheath, HS: hair shaft, mel: melanin for the hair shaft, HM: hair matrix, BM: basement membrane, SG: sebaceous gland, and APM: arrector pili muscle [].
Paper: Wnt/β-Catenin Signaling Pathway in Skin Carcinogenesis and Therapy. Jing Li, et al. Biomed Res Int. 2015;2015:964842. PMC4452418, F1
Pathway figure: Hair follicle cycling
